Erythrosine
Lithobates pipiens, Comparative Toxicogenomics Database, MeSH D004923

Effects on cell and tissue processes:
- Erythrosine inhibits the reaction [Acetylcholine affects membrane hyperpolarization], in Ganglia, Sympathetic, Neurons (PMID 6086877)
- Erythrosine inhibits the reaction [Dopamine results in increased membrane hyperpolarization], in Ganglia, Sympathetic, Neurons (PMID 6086877)
- Erythrosine inhibits the reaction [Epinephrine results in increased membrane hyperpolarization], in Ganglia, Sympathetic, Neurons (PMID 6086877)
- Erythrosine results in increased positive regulation of neurotransmitter secretion, in Thoracic Nerves, Muscles, Presynaptic Terminals (PMID 6134825)
- Erythrosine results in increased positive regulation of neurotransmitter secretion, in Pectoralis Muscles, Neuromuscular Junction (PMID 6244619)
- Erythrosine results in increased positive regulation of synaptic transmission, in Pectoralis Muscles, Neuromuscular Junction (PMID 6244619)
